NAD(+) biosynthesis in Staphylococcus saprophyticus subsp. saprophyticus (strain ATCC 15305 / DSM 20229 / NCIMB 8711 / NCTC 7292 / S-41)

Class: Cofactor biosynthesis

Sub-pathway: deamido-NAD(+) from nicotinate D-ribonucleotide
Step 1 of 1: Probable nicotinate-nucleotide adenylyltransferase, gene nadD (SSP1164), UniProt Q49Y35, EC 2.7.7.18
  nicotinate beta-D-ribonucleotide + ATP + H(+) = deamido-NAD(+) + diphosphate [RHEA:22860]
  Evidence for the pathway: by sequence model

Sub-pathway: NAD(+) from deamido-NAD(+) (ammonia route)
Step 1 of 1: NH(3)-dependent NAD(+) synthetase, gene nadE (SSP0879), UniProt Q49YV6, EC 6.3.1.5
  deamido-NAD(+) + NH4(+) + ATP = AMP + diphosphate + NAD(+) + H(+) [RHEA:21188]
  Evidence for the pathway: by sequence model
